yfmL
Bacillus subtilis 168, DBTBS 4.1

Genes
Genes Synonyms Direction Genome position Function COG ID
yfmL
+ 816113..817243 COG0513LKJ

Operon evidence: Northern blotting
Reference: BSORF, Genbank D86417

Promoters

No Data

Terminator

Terminator sequence Absolute position Position from stop codon Free energy [kcal/mol] Downstream of
AAGAAGGGCGAAGAGCCCTTTTTTTGTTGTAAA
     >>>>     <<<<
817250..817262
7..19
-8.7
yfmL
